Text mining of the figure suggests these Homo sapiens genes: PPL, EEF1A1, EEF1A2, EEF1B2, EEF1G, EEF1D, ETF1, GSPT2, EIF2B1, EIF2B2, EIF2B3, EIF2B4, EIF2B5, EEF2, EEF2K, EIF1AX, EIF1AY, EIF5B, EIF2S1, EIF2S2, EIF2S3, EIF2AK1, EIF2AK3, EIF5, EIF2AK4, EIF4EBP1, EIF4EBP2, EIF4EBP3, EIF4A1, EIF4A2, EIF4B, EIF4G1, EIF4G3, PABPC1, PAIP1
Text mining of the figure suggests these Mus musculus genes: Ppl, tu, pcp, Eef1a1, Eef1a2, Eef1b2, Eef1g, Eef1d, Etf1, Gspt2, Eif2b1, Eif2b2, Eif2b3, Eif2b4, Eif2b5, Eef2, Eef2k, Eif1ax, Eif5b, Eif2s1, Eif2s2, Eif2ak1, Eif2ak2, Eif2ak3, Eif5, Eif2ak4, Eif4ebp1, Eif4ebp2, Eif4ebp3, Eif4a1, Eif4a2, Eif4g1, Eif4g3, Pabpc1, Paip1

Caption: Construction and analysis of the HEV-host PPI network. (A) Venn diagram comparing the data from the primary interaction partners (HHEV) with the available proteomic data sets. Red, yellow, green, and pink indicate HHEV and differentially regulated proteins in g-1 HEV-infected humans, g-3 HEV-infected swine, and a g-4 HEV-infected A549 cell line, respectively. (B) Schematic of the network analysis. Black, red, and blue nodes indicate viral protein and primary and secondary interaction partners, respectively. Red edge, virus-human (primary interaction partners) protein interaction (Virus-HHEV). Blue edge, all human-human (H-H) protein-protein interactions, including interactions among primary interaction partners (HHEV-HHEV) and experimentally validated interactions among all human proteins (H-H). (C) Virus-(HHEV-HHEV) PPI network. Yellow node, validated by CoIP. Yellow node with green border, virus-HHEV interactions validated by CoIP, published data. (D) Analysis of the HHEV-H data set using STRING database. (E) The translation factor pathway, imported from WikiPathways (ID: WP107). HEV primary and secondary interaction partners are shown in red and blue, respectively. eIF2S1, the target of eIF2AK4, is indicated in yellow.
Paper: Host-Virus Protein Interaction Network Reveals the Involvement of Multiple Host Processes in the Life Cycle of Hepatitis E Virus. Chandru Subramani, et al. mSystems. 2018 Jan-Feb;3(1):e00135-17. PMC5781259, F2
Pathway figure: Construction and analysis of the HEV-host PPI network
